Ortholog: intracellular multiplication protein IcmM
KEGG ortholog K12215
Symbol: icmM, dotJ

Functional classification:
KEGG Orthology (KO) > Brite Hierarchies > Protein families: signaling and cellular processes > Secretion system
Secretion system > Type IV secretion system > Icm/Dot secretion system protein

Cross-references:
TC: 3.A.7.9.1
